Pathway: 7-cyano-7-deazaguanine biosynthesis
Organism: Xylella fastidiosa (strain 9a5c)

Class: Purine metabolism

Member: 7-cyano-7-deazaguanine synthase, gene queC (XF_1858), UniProt Q9PCC3, EC 6.3.4.20
  7-carboxy-7-carbaguanine + NH4(+) + 2 ATP => 7-cyano-7-carbaguanine + 2 AMP + 2 diphosphate + 2 H(+) [RHEA:27982]
  7-carboxy-7-carbaguanine + ATP + H(+) => 7-carboxyadenylyl-7-carbaguanine + diphosphate [RHEA:85175]
  7-carboxyadenylyl-7-carbaguanine + NH4(+) => 7-amido-7-carbaguanine + AMP + 2 H(+) [RHEA:85179]
  7-amido-7-carbaguanine + ATP => 7-iminomethyladenylyl-7-carbaguanine + diphosphate [RHEA:85183]
  7-iminomethyladenylyl-7-carbaguanine => 7-cyano-7-carbaguanine + AMP + H(+) [RHEA:85187]
  Cofactors: Zn(2+)
  Function: Catalyzes the ATP-dependent conversion of 7-carboxy-7-deazaguanine (CDG) to 7-cyano-7-deazaguanine (preQ(0)).
  Evidence for the pathway: by sequence model
